Regulon: ZntR regulon
Species: Shewanella sp ANA-3
Database: RegPrecise 3
Biological process: Zinc resistance; Cadmium resistance
Effector: Zinc ion, (Zn2+); Cadmium, ion (Cd2+)
Regulator family: MerR
Regulator locus tag: Shewana3_0442
Regulog: ZntR - Shewanellaceae
Regulator type: Transcription factor
Regulation mode: activator
Size: 2 genes in 1 operons
Method: comparative genomics reconstruction; positions are relative to the first gene's start codon

Regulated operons:
Operon zntR-PF03773
  Site: ACCTTGGAGTAGGCTCTAAGGT at -94 (score 6.8)
  zntR (Shewana3_0442): Zinc resistance transcriptional regulator, MerR family
  PF03773 (Shewana3_0443): Putative permease of unknown function DUF318
